Organism: Homo sapiens

Steps, following the curated links (steps without a link are placed after those that make their inputs):

Step 1. Binding
Inputs: calcium ion [cytosol] + DAG [plasma membrane (intrinsic to internal side of plasmamembrane)] + PKC [extrinsic component of cytoplasmic side of plasma membrane]
Outputs: PKC:DAG:Calcium ion {form 2} [plasma membrane]
Where:
  calcium ion = calcium(II)
  DAG = diglyceride
  PKC: any of PRKCG, PRKCB, PRKCH, PRKCA, PRKCI, PRKCE, PRKCD, PRKCQ, PRKCZ
  PKC:DAG:Calcium ion {form 2} = complex of calcium ion, PKC, DAG
References, PMID: 12461567, 10341237, 7499357, 15219998
Follows, from another pathway: Cytosolic calcium ion concentration elevation (through IP3 receptor) ( GPCR GroupI metabotropic glutamate receptor signaling pathway )
Followed by: step 2

Step 2. Phosphorylation
Inputs: Raf
Outputs: Raf_p {phosphorylated}
Location: extrinsic component of cytoplasmic side of plasma membrane
Enzyme or catalyst: PKC
Where:
  Raf: family of Homo sapiens RAF1, BRAF, ARAF; Caenorhabditis elegans lin-45; Drosophila melanogaster Raf
  Raf_p: family of Homo sapiens RAF1, BRAF, ARAF; Caenorhabditis elegans lin-45; Drosophila melanogaster Raf
References, PMID: 8321321, 10341237, 10707049

Step 3. Dissociation
Inputs: Group I mGlu receptor:G proteins {form 1} [plasma membrane]
Outputs: G beta:G gamma [plasma membrane] + G alpha q_GTP [plasma membrane] + Group I mGlu receptor [integral component of plasma membrane]
Where:
  Group I mGlu receptor:G proteins {form 1} = complex of G alpha q_GTP:(G beta:G gamma), Group I mGlu receptor
  G alpha q_GTP:(G beta:G gamma) = complex of G alpha q_GTP, G beta:G gamma
  G alpha q_GTP = complex of G alpha q, GTP
  G alpha q: any of GNAQ
  G beta:G gamma = complex of G beta, G gamma
  G beta: any of GNB5, GNB3
  G gamma: any of GNGT2
  Group I mGlu receptor: any of GRM5, GRM1
References, PMID: 11672421

Step 4. Binding
Inputs: Group I mGlu receptor [integral component of plasma membrane] + Glutamate (IMR_0100119) [extracellular]
Outputs: Glutamate : Group I mGlu receptor [plasma membrane]
Where:
  Glutamate : Group I mGlu receptor = complex of Glutamate (IMR_0100119), Group I mGlu receptor
References, PMID: 11672421

Step 5. Binding
Inputs: G alpha q_GDP + G beta:G gamma
Outputs: G alpha q_GDP:(G beta:G gamma)
Location: plasma membrane
Where:
  G alpha q_GDP = complex of G alpha q, GDP
  G alpha q_GDP:(G beta:G gamma) = complex of G alpha q_GDP, G beta:G gamma
References, PMID: 14734786

Members (sub-pathways included) (29): ARAF, BRAF, GNAQ, GNB3, GNB5, GNGT2, GRM1, GRM5, IMR_0100119, ITPR1, ITPR3, MAP2K1, MAP2K2, MAPK1, MAPK3, PLCB1, PLCB2, PLCB3, PLCB4, PRKCA, PRKCB, PRKCD, PRKCE, PRKCG, PRKCH, PRKCI, PRKCQ, PRKCZ, RAF1
Drosophila melanogaster genes: Dsor1, Raf, rl
Caenorhabditis elegans genes: lin-45, mek-2, mpk-1

Pathway: Heterotrimeric GPCR signaling pathway (through glutamate, G alpha q and PLC beta) ( GPCR GroupI metabotropic glutamate receptor signaling pathway )
INOH (Pathway Commons 12) P74

Contains the pathways:
- PLC beta signaling ( GPCR GroupI metabotropic glutamate receptor signaling pathway ) (followed by: )
- G alpha q GDP-GTP exchange signaling ( GPCR GroupI metabotropic glutamate receptor signaling pathway ) (followed by: )
- ERK cascade ( GPCR GroupI metabotropic glutamate receptor signaling pathway )

References, PMID: 14734786, 11672421